Pathway figure: Pathway of miR-7 in hepatocellular carcinoma
Paper: Role of microRNA-7 in digestive system malignancy. Wan-Qun Chen, et al. World J Gastrointest Oncol. 2016 Jan 15;8(1):121-127. PMC4714141, F4
Possible Homo sapiens genes, matched automatically to the figure's text: HOXD10, EGFR, CCNE1, MTOR, NDUFA13

Caption: Pathway of miR-7 in hepatocellular carcinoma. MiR-7 can target various genes in the specific signaling pathway. HCC: Hepatocellular carcinoma; miR-7: MicroRNA-7; NF-κB: Nuclear factor κB; CCNE1: Cyclin E1; CUL5: Cullin 5; EGFR: Epidermal growth factor receptor; mTOR: Mammalian target of rapamycin; EMT: Epithelial–mesenchymal transition.
